IL3: innate immunity interactions
Curated in InnateDB. Organism: Homo sapiens.

- NFATC1 physically associates with IL3 promoter (physical association; IL3 DNA). chromatin immunoprecipitation assay, T cell, T-lymphocyte cell line, PMID 16498406
- POU2F1 physically associates with IL3 promoter (physical association; IL3 DNA). chromatin immunoprecipitation assay, T cell, T-lymphocyte cell line, PMID 16498406